iCstr1197FB23 (BioModels MODEL2304270003): Biosynthesis of siderophore group nonribosomal peptides
Organism: Corynebacterium striatum
2 reactions and 1 gene.

reaction | equation | compartment | EC | gene rule | PMID
Isochorismate synthase | Chorismate <=> Isochorismate | default | 5.4.4.2 | I6J27_10245 | -
Salicylate synthase | Isochorismate => Pyruvate + Salicylate | default | 4.2.99.21 | - | -